133 reactions in ModelSEED biochemistry, ordered through shared intermediates.

1. rxn04807 | naphthalene, NADPH:oxygen oxidoreductase (RH-hydroxylating or -epoxidizing) | NADPH + O2 + H+ + Naphthalene => H2O + NADP + (1R,2S)-Naphthalene epoxide | EC 1.14.14.1
2. rxn04809 | (1R)-hydroxy-(2R)-glutathionyl-1,2-dihydronaphthalene glutathione-lyase (epoxide-forming) | GSH + (1R,2S)-Naphthalene epoxide <=> (1R)-Hydroxy-(2R)-glutathionyl-1,2-dihydronaphthalene | EC 2.5.1.18
3. rxn04808 | Naphthalene, NADPH:oxygen oxidoreductase (RH-hydroxylating or -epoxidizing) | NADPH + O2 + H+ + Naphthalene => H2O + NADP + (1S,2R)-Naphthalene epoxide | EC 1.14.14.1
4. rxn04810 | (1R)-glutathionyl-(2R)-hydroxy-1,2-dihydronaphthalene glutathione-lyase (epoxide-forming) | GSH + (1S,2R)-Naphthalene epoxide <=> (1R)-Glutathionyl-(2R)-hydroxy-1,2-dihydronaphthalene | EC 2.5.1.18
5. rxn04812 | R07005 | (1R)-Hydroxy-(2R)-N-acetyl-L-cysteinyl-1,2-dihydronaphthalene => (1R)-Hydroxy-(2R)-glutathionyl-1,2-dihydronaphthalene
6. rxn04813 | R07006 | (1R)-N-Acetyl-L-cysteinyl-(2R)-hydroxy-1,2-dihydronaphthalene => (1R)-Glutathionyl-(2R)-hydroxy-1,2-dihydronaphthalene
7. rxn04814 | R07007 | (1R,2R)-3-[(1,2-Dihydro-2-hydroxy-1-naphthalenyl)thio]-2- oxopropanoic acid => (1R)-Glutathionyl-(2R)-hydroxy-1,2-dihydronaphthalene
8. rxn04815 | R07008 | (1S)-Hydroxy-(2S)-N-acetyl-L-cysteinyl-1,2-dihydronaphthalene => (1S)-Hydroxy-(2S)-glutathionyl-1,2-dihydronaphthalene
9. rxn04811 | (1S)-hydroxy-(2S)-glutathionyl-1,2-dihydronaphthalene glutathione-lyase (epoxide-forming) | GSH + (1S,2R)-Naphthalene epoxide <=> (1S)-Hydroxy-(2S)-glutathionyl-1,2-dihydronaphthalene | EC 2.5.1.18
10. rxn04824 | R07017 | 2 H+ + 1,2-Naphthoquinone => 1,2-Naphthalenediol
11. rxn04828 | 1-nitronaphthalene, NADPH:oxygen oxidoreductase (RH-hydroxylating or -epoxidizing) | NADPH + O2 + H+ + 1-Nitronaphthalene => H2O + NADP + 1-Nitronaphthalene-7,8-oxide | EC 1.14.14.1
12. rxn04830 | 1-nitro-7-hydroxy-8-glutathionyl-7,8-dihydronaphthalene glutathione-lyase (epoxide-forming) | GSH + 1-Nitronaphthalene-7,8-oxide <=> 1-Nitro-7-hydroxy-8-glutathionyl-7,8-dihydronaphthalene | EC 2.5.1.18
13. rxn04829 | 1-nitronaphthalene, NADPH:oxygen oxidoreductase (RH-hydroxylating or -epoxidizing) | NADPH + O2 + H+ + 1-Nitronaphthalene => H2O + NADP + 1-Nitronaphthalene-5,6-oxide | EC 1.14.14.1
14. rxn04832 | 1-nitro-5-hydroxy-6-glutathionyl-5,6-dihydronaphthalene glutathione-lyase (epoxide-forming) | GSH + 1-Nitronaphthalene-5,6-oxide <=> 1-Nitro-5-hydroxy-6-glutathionyl-5,6-dihydronaphthalene | EC 2.5.1.18
15. rxn04835 | R07028 | 1-Nitronaphthalene <=> 1-Nitrosonaphthalene
16. rxn04836 | R07029 | 2 H+ + 1-Nitrosonaphthalene <=> 1-Naphthylhydroxylamine
17. rxn04837 | R07030 | 1-Naphthylamine => 1-Naphthylhydroxylamine
18. rxn04869 | bromobenzene, NADPH:oxygen oxidoreductase (RH-hydroxylating or -epoxidizing) | NADPH + O2 + H+ + Bromobenzene => H2O + NADP + Bromobenzene-3,4-oxide | EC 1.14.14.1
19. rxn04872 | 3,4-dihydro-3-hydroxy-4-S-glutathionyl bromobenzene glutathione-lyase (epoxide-forming) | GSH + Bromobenzene-3,4-oxide <=> 3,4-Dihydro-3-hydroxy-4-S-glutathionyl bromobenzene | EC 2.5.1.18
20. rxn04871 | bromobenzene, NADPH:oxygen oxidoreductase (RH-hydroxylating or -epoxidizing) | NADPH + O2 + H+ + Bromobenzene => H2O + NADP + Bromobenzene-2,3-oxide | EC 1.14.14.1
21. rxn04873 | 2,3-dihydro-2-S-glutathionyl-3-hydroxy bromobenzene glutathione-lyase (epoxide-forming) | GSH + Bromobenzene-2,3-oxide <=> 2,3-Dihydro-2-S-glutathionyl-3-hydroxy bromobenzene | EC 2.5.1.18
22. rxn04876 | R07073 | 4-Bromophenol => Bromobenzene-3,4-oxide
23. rxn04874 | bromobenzene-3,4-oxide hydrolase | H2O + Bromobenzene-3,4-oxide <=> Bromobenzene-3,4-dihydrodiol | EC 3.3.2.9
24. rxn04881 | R07078 | Bromobenzene-3,4-dihydrodiol <=> 2 H+ + 4-Bromocatechol
25. rxn04880 | R07077 | 4-Bromocatechol <=> 2 H+ + 4-Bromo-1,2-benzoquinone
26. rxn04877 | R07074 | 2-Bromophenol => Bromobenzene-2,3-oxide
27. rxn04875 | bromobenzene-2,3-oxide hydrolase | H2O + Bromobenzene-2,3-oxide <=> Bromobenzene-2,3-dihydrodiol | EC 3.3.2.9
28. rxn04878 | 4-bromophenol, NADPH:oxygen oxidoreductase (RH-hydroxylating or -epoxidizing) | NADPH + O2 + H+ + 4-Bromophenol => H2O + NADP + 4-Bromophenol-2,3-epoxide | EC 1.14.14.1
29. rxn04879 | R07076 | 4-Bromophenol-2,3-epoxide <=> 4-Bromocatechol
30. rxn04882 | Benzpyrene, NADPH:oxygen oxidoreductase (RH-hydroxylating or -epoxidizing) | NADPH + O2 + H+ + Benzpyrene => H2O + NADP + Benzo[a]pyrene-9,10-oxide | EC 1.14.14.1
31. rxn04883 | Benzpyrene,NADPH:oxygen oxidoreductase (RH-hydroxylating or -epoxidizing) | NADPH + O2 + H+ + Benzpyrene => H2O + NADP + Benzo[a]pyrene-7,8-oxide | EC 1.14.14.1
32. rxn04885 | benzo[a]pyrene-7,8-oxide hydrolase | H2O + Benzo[a]pyrene-7,8-oxide <=> Benzo[a]pyrene-7,8-diol | EC 3.3.2.9
33. rxn04887 | 7,8-dihydro-7-hydroxy-8-S-glutathionyl-benzo[a]pyrene hydrolase | GSH + Benzo[a]pyrene-7,8-diol <=> H2O + 7,8-Dihydro-7-hydroxy-8-S-glutathionyl-benzo[a]pyrene | EC 2.5.1.18; dG'0 -4.3 +/- 0.7 kcal/mol (eQuilibrator)
34. rxn15652 | 7,8-dihydro-7-hydroxy-8-S-glutathionyl-benzo[a]pyrene hydrolase | GSH + Benzo[a]pyrene-cis-7,8-dihydrodiol <=> H2O + 7,8-Dihydro-7-hydroxy-8-S-glutathionyl-benzo[a]pyrene | EC 2.5.1.18; dG'0 -4.3 +/- 0.7 kcal/mol (eQuilibrator)
35. rxn04884 | Benzpyrene,NADPH:oxygen oxidoreductase (RH-hydroxylating or -epoxidizing) | NADPH + O2 + H+ + Benzpyrene => H2O + NADP + Benzo[a]pyrene-4,5-oxide | EC 1.14.14.1
36. rxn04886 | 4,5-dihydro-4-hydroxy-5-S-glutathionyl-benzo[a]pyrene glutathione-lyase (epoxide-forming) | GSH + Benzo[a]pyrene-4,5-oxide <=> 4,5-Dihydro-4-hydroxy-5-S-glutathionyl-benzo[a]pyrene | EC 2.5.1.18
37. rxn04889 | R07086 | 9-Hydroxybenzo[a]pyrene => Benzo[a]pyrene-9,10-oxide
38. rxn04890 | 9-hydroxybenzo[a]pyrene, NADPH:oxygen oxidoreductase (RH-hydroxylating or -epoxidizing) | NADPH + O2 + H+ + 9-Hydroxybenzo[a]pyrene => H2O + NADP + 9-Hydroxybenzo[a]pyrene-4,5-oxide | EC 1.14.14.1
39. rxn04891 | 1,1-dichloroethylene, NADPH:oxygen oxidoreductase (RH-hydroxylating or -epoxidizing) | NADPH + O2 + H+ + Vinylidene chloride => H2O + NADP + 2,2-Dichloroacetaldehyde | EC 1.14.14.1
40. rxn04894 | S-(2,2-dichloro-1-hydroxy)ethyl-glutathione 2,2-dichloroacetaldehyde-lyase (glutathione-forming) | GSH + 2,2-Dichloroacetaldehyde <=> S-(2,2-Dichloro-1-hydroxy)ethyl glutathione | EC 2.5.1.18; dG'0 2.2 +/- 0.6 kcal/mol (eQuilibrator)
41. rxn04892 | 1,1-dichloroethylene, NADPH:oxygen oxidoreductase (RH-hydroxylating or -epoxidizing) | NADPH + O2 + H+ + Vinylidene chloride => H2O + NADP + 2,2-Dichlorooxirane | EC 1.14.14.1
42. rxn04895 | 1,1-dichloroethylene-epoxide:glutathione S-(chloroepoxyethyl)transferase [2-(S-glutathionyl)acetyl-chloride-forming] | GSH + 2,2-Dichlorooxirane <=> H+ + Cl- + 2-(S-Glutathionyl)acetyl chloride | EC 2.5.1.18
43. rxn07181 | 2-(S-glutathionyl)acetyl-chloride:glutathione 2-(S-glutathionyl)acetyltransferase | GSH + 2-(S-Glutathionyl)acetyl chloride => H+ + Cl- + 2-(S-Glutathionyl)acetyl glutathione | EC 2.5.1.18
44. rxn04927 | R07124 | H2O + 2-(S-Glutathionyl)acetyl glutathione => GSH + H+ + 2-S-Glutathionyl acetate | dG'0 -8.6 +/- 0.5 kcal/mol (eQuilibrator)
45. rxn04893 | 1,1-dichloroethylene, NADPH:oxygen oxidoreductase (RH-hydroxylating or -epoxidizing) | NADPH + O2 + H+ + Vinylidene chloride => H2O + NADP + Chloroacetyl chloride | EC 1.14.14.1
46. rxn04896 | chloroacetyl-chloride:glutathione S-chloroacetyltransferase | GSH + Chloroacetyl chloride => H+ + Cl- + S-(2-Chloroacetyl)glutathione | EC 2.5.1.18
47. rxn04898 | R07095 | 2,2-Dichloro-1,1-ethanediol => H2O + 2,2-Dichloroacetaldehyde
48. rxn04901 | trichloroethene, NADPH:oxygen oxidoreductase (RH-hydroxylating or -epoxidizing) | NADPH + O2 + H+ + TCE => H2O + NADP + TCE epoxide | EC 1.14.14.1
49. rxn04905 | R07102 | TCE epoxide => Dichloroacetyl chloride
50. rxn04906 | R07103 | Dichloroacetyl chloride => Dichloroacetate
51. rxn04926 | R07123 | Dichloroacetate => H+ + Trichloroacetate
52. rxn04902 | trichloroethene, NADPH:oxygen oxidoreductase (RH-hydroxylating or -epoxidizing) | NADPH + O2 + H+ + TCE => H2O + NADP + Chloral | EC 1.14.14.1
53. rxn04903 | trichloroethene:glutathione S-(1,2-dichlorovinyl)transferase | GSH + TCE <=> H+ + Cl- + DCVG | EC 2.5.1.18
54. rxn04904 | R07101 | Chloral hydrate => H2O + Chloral
55. rxn04907 | Chloral:NAD(P)+ oxidoreductase | NAD + Chloral hydrate => NADH + 2 H+ + Trichloroacetate | EC 1.2.1.5
56. rxn04908 | trichloroethanol:NAD+ oxidoreductase | NADH + H+ + Chloral hydrate => H2O + NAD + Trichloroethanol | EC 1.1.1.1
57. rxn04909 | UDP-glucuronate beta-D-glucuronosyltransferase | UDPglucuronate + Trichloroethanol <=> UDP + H+ + Urochloralic acid | EC 2.4.1.17; dG'0 -2.1 +/- 0.6 kcal/mol (eQuilibrator)
58. rxn04915 | 1,2-dibromoethane,NADPH:oxygen oxidoreductase (RH-hydroxylating or -epoxidizing) | NADPH + O2 + 1,2-Dibromoethane => H2O + NADP + HBr + 2-Bromoacetaldehyde | EC 1.14.14.1
59. rxn04919 | 2-bromoacetaldehyde:glutathione S-(formylmethyl)transferase | GSH + 2-Bromoacetaldehyde <=> H+ + HBr + S-(Formylmethyl)glutathione | EC 2.5.1.18
60. rxn04918 | R07115 | S-(Formylmethyl)glutathione <=> Thiodiacetic acid sulfoxide
61. rxn04916 | 1,2-dibromoethane:glutathione ethylenetransferase (episulfonium-forming) | GSH + 1,2-Dibromoethane <=> H+ + 2 HBr + Glutathione episulfonium ion | EC 2.5.1.18
62. rxn04920 | R07117 | H2O + Glutathione episulfonium ion <=> H+ + S-(2-Hydroxyethyl)glutathione
63. rxn04923 | R07120 | S-(2-Hydroxyethyl)glutathione => 2 H+ + S-(Formylmethyl)glutathione | dG'0 -6.6 +/- 0.5 kcal/mol (eQuilibrator)
64. rxn04917 | R07114 | Thiodiacetic acid => S-(Formylmethyl)glutathione
65. rxn04921 | R07118 | S-(2-Hydroxyethyl)-N-acetyl-L-cysteine => S-(2-Hydroxyethyl)glutathione
66. rxn04922 | R07119 | S-[2-(N7-Guanyl)ethyl]-N-acetyl-L-cysteine => Glutathione episulfonium ion
67. rxn16241 | R09404 | NADPH + O2 + H+ + Aflatoxin B1 => H2O + NADP + Aflatoxin Q1 | EC 1.14.14.1
68. rxn16242 | R09405 | NADPH + O2 + H+ + Aflatoxin B1 => H2O + NADP + Aflatoxin M1 | EC 1.14.14.1
69. rxn16243 | R09406 | NADPH + O2 + H+ + Aflatoxin M1 => H2O + NADP + Aflatoxin-M1-8,9-epoxide | EC 1.14.14.1
70. rxn16244 | R09407 | NADPH + O2 + H+ + Aflatoxin B1 => H2O + NADP + Aflatoxin B1-endo-8,9-epoxide | EC 1.14.14.1
71. rxn16245 | R09408 | NADPH + O2 + H+ + Aflatoxin B1 => H2O + NADP + Aflatoxin B1-exo-8,9-epoxide | EC 1.14.14.1
72. rxn16246 | glutathione-S-transferase | GSH + Aflatoxin B1-exo-8,9-epoxide <=> Aflatoxin B1exo-8,9-epoxide-GSH | EC 2.5.1.18
73. rxn16251 | R09414 | 6-[2,3-Dihydroxy-1-(hydroxymethyl)propyl]-1,2-dihydro-7-hydroxy-9-methoxy-cyclopenta[c][1]benzopyran-3,4-dione => 2 H+ + 1,2,3,4-Tetrahydro-alpha,7-dihydroxy-beta-(hydroxymethyl)-9-methoxy-3,4-dioxocyclopenta[c][1]benzopyran-6-propanal | dG'0 -7.5 +/- 0.5 kcal/mol (eQuilibrator)
74. rxn16249 | R09412 | 1,2,3,4-Tetrahydro-alpha,7-dihydroxy-beta-(hydroxymethyl)-9-methoxy-3,4-dioxocyclopenta[c][1]benzopyran-6-propanal => 2 H+ + Aflatoxin B1 dialdehyde | dG'0 -6.1 +/- 0.5 kcal/mol (eQuilibrator)
75. rxn16248 | R09411 | Aflatoxin B1 dialdehyde => Aflatoxin B1 diol
76. rxn16247 | epoxide hydrolase | Aflatoxin B1 diol => H2O + Aflatoxin B1-exo-8,9-epoxide | EC 3.3.2.9
77. rxn16252 | R09415 | 6-[2,3-Dihydroxy-1-(hydroxymethyl)propyl]-1,2-dihydro-7-hydroxy-9-methoxy-cyclopenta[c][1]benzopyran-3,4-dione => 2 H+ + alpha-(1,2-Dihydroxyethyl)-1,2,3,4-tetrahydro-7-hydroxy-9-methoxy-3,4-dioxocyclopenta[c][1]benzopyran-6-acetaldehyde | dG'0 -7.0 +/- 0.5 kcal/mol (eQuilibrator)
78. rxn16250 | R09413 | alpha-(1,2-Dihydroxyethyl)-1,2,3,4-tetrahydro-7-hydroxy-9-methoxy-3,4-dioxocyclopenta[c][1]benzopyran-6-acetaldehyde => 2 H+ + Aflatoxin B1 dialdehyde | dG'0 -6.6 +/- 0.5 kcal/mol (eQuilibrator)
79. rxn16253 | R09416 | NADPH + O2 + H+ + 7,12-Dimethylbenz[a]anthracene => H2O + NADP + 1a,11b-Dihydro-4,9-dimethylbenz[a]anthra[3,4-b]oxirene | EC 1.14.14.1
80. rxn16254 | microsomal epoxide hydrolase | H2O + 1a,11b-Dihydro-4,9-dimethylbenz[a]anthra[3,4-b]oxirene <=> trans-3,4-Dihydro-3,4-dihydroxy-7,12-dimethylbenz[a]anthracene | EC 3.3.2.9
81. rxn16255 | R09418 | NADPH + O2 + H+ + trans-3,4-Dihydro-3,4-dihydroxy-7,12-dimethylbenz[a]anthracene => H2O + NADP + (1aalpha,2beta,3alpha,11calpha)-1a,2,3,11c-Tetrahydro-6,11-dimethylbenzo[6,7]phenanthro[3,4-b]oxirene-2,3-diol | EC 1.14.14.1
82. rxn16257 | carbonyl reductase | NADPH + H+ + NNK (carcinogen) <=> NADP + 4-(Methylnitrosamino)-1-(3-pyridyl)-1-butanol | EC 1.1.1.146, 1.1.1.184, 1.3.1.20
83. rxn16261 | R09424 | NADPH + O2 + H+ + 4-(Methylnitrosamino)-1-(3-pyridyl)-1-butanol => H2O + NADP + 1-(Methylnitrosoamino)-4-(3-pyridinyl)-1,4-butanediol
84. rxn16271 | R09434 | 1-(Methylnitrosoamino)-4-(3-pyridinyl)-1,4-butanediol <=> N-nitrosomethanamine + 5-(3-Pyridyl)-2-hydroxytetrahydrofuran
85. rxn16276 | R09439 | 5-(3-Pyridyl)-2-hydroxytetrahydrofuran => gamma-Hydroxy-3-pyridinebutanoate
86. rxn16258 | R09421 | NADPH + O2 + H+ + NNK (carcinogen) => H2O + NADP + 4-[(Hydroxymethyl)nitrosoamino]-1-(3-pyridinyl)-1-butanone | EC 1.14.14.1
87. rxn16268 | R09431 | 4-[(Hydroxymethyl)nitrosoamino]-1-(3-pyridinyl)-1-butanone <=> Formaldehyde + 4-(Nitrosoamino)-1-(3-pyridinyl)-1-butanone
88. rxn16272 | R09435 | 4-(Nitrosoamino)-1-(3-pyridinyl)-1-butanone <=> N2 + 4-Hydroxy-1-(3-pyridinyl)-1-butanone
89. rxn16275 | R09438 | 4-Hydroxy-1-(3-pyridinyl)-1-butanone => 3-Succinoylpyridine
90. rxn16260 | R09423 | NADPH + O2 + H+ + NNK (carcinogen) => H2O + NADP + 4-Hydroxy-4-(methylnitrosoamino)-1-(3-pyridinyl)-1-butanone
91. rxn16270 | R09433 | 4-Hydroxy-4-(methylnitrosoamino)-1-(3-pyridinyl)-1-butanone <=> 4-Oxo-1-(3-pyridyl)-1-butanone + N-nitrosomethanamine
92. rxn16274 | R09437 | 4-Oxo-1-(3-pyridyl)-1-butanone => 3-Succinoylpyridine
93. rxn16266 | R09429 | NNK (carcinogen) <=> 4-(Methylnitrosamino)-1-(1-oxido-3-pyridinyl)-1-butanone
94. rxn16278 | R09441 | NADPH + O2 + H+ + 7,12-Dimethylbenz[a]anthracene => H2O + NADP + 7-Hydroxymethyl-12-methylbenz[a]anthracene | EC 1.14.14.1
95. rxn16281 | 3'-phosphoadenylyl-sulfate:7-hydroxymethyl-12-methylbenz[a]anthracene sulfotransferase | 3-phosphoadenylylsulfate + 7-Hydroxymethyl-12-methylbenz[a]anthracene <=> Adenosine 3-5-bisphosphate + H+ + 7-Hydroxymethyl-12-methylbenz[a]anthracene sulfate | EC 2.8.2.14
96. rxn16279 | R09442 | NADPH + O2 + H+ + 7,12-Dimethylbenz[a]anthracene => H2O + NADP + 7,12-Dimethylbenz[a]anthracene 5,6-oxide | EC 1.14.14.1
97. rxn16280 | microsomal epoxide hydrolase | trans-5,6-Dihydro-5,6-dihydroxy-7,12-dimethylbenz[a]anthracene => H2O + 7,12-Dimethylbenz[a]anthracene 5,6-oxide | EC 3.3.2.9
98. rxn04816 | R07009 | (1R,2S)-Naphthalene epoxide => 1-Naphthol
99. rxn04825 | R07018 | 1-Naphthol => Naphthalene-1,4-diol
100. rxn04826 | R07019 | Naphthalene-1,4-diol <=> 2 H+ + 1,4-Naphthoquinone
101. rxn04817 | R07010 | (1S,2R)-Naphthalene epoxide => 1-Naphthol
102. rxn04818 | R07011 | (1R,2S)-Naphthalene epoxide => 2-Naphthol
103. rxn04827 | beta-Naphthol, NADPH:oxygen oxidoreductase (RH-hydroxylating or -epoxidizing) | NADPH + O2 + H+ + 2-Naphthol => H2O + NADP + 1,2-Naphthalenediol
104. rxn04819 | R07012 | (1S,2R)-Naphthalene epoxide => 2-Naphthol
105. rxn04820 | (1R,2S)-naphthalene 1,2-oxide hydrolase | H2O + (1R,2S)-Naphthalene epoxide <=> 1,2-Dihydronaphthalene-1,2-diol | EC 3.3.2.9
106. rxn04822 | 1,2-Dihydronaphthalene-1,2-diol dehydrogenase | NADP + 1,2-Dihydronaphthalene-1,2-diol => NADPH + H+ + 1,2-Naphthalenediol | EC 1.3.1.20
107. rxn04821 | (1S,2R)-naphthalene 1,2-oxide hydrolase | H2O + (1S,2R)-Naphthalene epoxide <=> 1,2-Dihydronaphthalene-1,2-diol | EC 3.3.2.9
108. rxn04823 | 1,2-Dihydronaphthalene-1,2-diol, NADPH:oxygen oxidoreductase (RH-hydroxylating or -epoxidizing) | NADPH + O2 + H+ + 1,2-Dihydronaphthalene-1,2-diol => H2O + NADP + 1,2-Dihydroxy-3,4-epoxy-1,2,3,4-tetrahydronaphthalene
109. rxn04831 | 1-nitro-7-glutathionyl-8-hydroxy-7,8-dihydronaphthalene glutathione-lyase (epoxide-forming) | GSH + 1-Nitronaphthalene-7,8-oxide <=> 1-Nitro-7-glutathionyl-8-hydroxy-7,8-dihydronaphthalene | EC 2.5.1.18
110. rxn04833 | 1-nitro-5-glutathionyl-6-hydroxy-5,6-dihydronaphthalene glutathione-lyase (epoxide-forming) | GSH + 1-Nitronaphthalene-5,6-oxide <=> 1-Nitro-5-glutathionyl-6-hydroxy-5,6-dihydronaphthalene | EC 2.5.1.18
111. rxn04834 | 1-nitronaphthalene-5,6-oxide hydrolase | H2O + 1-Nitronaphthalene-5,6-oxide <=> 1,2-Dihydro-5-nitro-1,2-naphthalenediol | EC 3.3.2.9
112. rxn04888 | benzo[a]pyrene-7,8-diol, NADPH:oxygen oxidoreductase (RH-hydroxylating or -epoxidizing) | NADPH + O2 + H+ + Benzo[a]pyrene-7,8-diol => H2O + NADP + Benzo[a]pyrene-7,8-dihydrodiol-9,10-oxide | EC 1.14.14.1
113. rxn04910 | Trichloroethanol, NADPH:oxygen oxidoreductase (RH-hydroxylating or -epoxidizing) | NADPH + O2 + Trichloroethanol => H2O + NADP + 2 H+ + Trichloroacetate | EC 1.14.14.1
114. rxn07182 | R07096 | H2O + Chloroacetyl chloride => Chloroacetic acid
115. rxn07183 | R07097 | H2O + 2-(S-Glutathionyl)acetyl chloride => 2-S-Glutathionyl acetate
116. rxn15643 | (1R,2S)-naphthalene 1,2-oxide hydrolase | cis-1,2-Dihydronaphthalene-1,2-diol => H2O + (1R,2S)-Naphthalene epoxide | EC 3.3.2.9
117. rxn15644 | (1R,2S)-naphthalene 1,2-oxide hydrolase | trans-1,2-Dihydronaphthalene-1,2-diol => H2O + (1R,2S)-Naphthalene epoxide | EC 3.3.2.9
118. rxn15645 | (1S,2R)-naphthalene 1,2-oxide hydrolase | H2O + (1S,2R)-Naphthalene epoxide <=> cis-1,2-Dihydronaphthalene-1,2-diol | EC 3.3.2.9
119. rxn15647 | 1,2-Dihydronaphthalene-1,2-diol dehydrogenase | NADP + cis-1,2-Dihydronaphthalene-1,2-diol => NADPH + H+ + 1,2-Naphthalenediol | EC 1.3.1.20
120. rxn15646 | (1S,2R)-naphthalene 1,2-oxide hydrolase | H2O + (1S,2R)-Naphthalene epoxide <=> trans-1,2-Dihydronaphthalene-1,2-diol | EC 3.3.2.9
121. rxn15648 | 1,2-Dihydronaphthalene-1,2-diol dehydrogenase | NADP + trans-1,2-Dihydronaphthalene-1,2-diol => NADPH + H+ + 1,2-Naphthalenediol | EC 1.3.1.20
122. rxn15649 | 1,2-Dihydronaphthalene-1,2-diol, NADPH:oxygen oxidoreductase (RH-hydroxylating or -epoxidizing) | NADPH + O2 + H+ + cis-1,2-Dihydronaphthalene-1,2-diol => H2O + NADP + 1,2-Dihydroxy-3,4-epoxy-1,2,3,4-tetrahydronaphthalene
123. rxn15650 | 1,2-Dihydronaphthalene-1,2-diol, NADPH:oxygen oxidoreductase (RH-hydroxylating or -epoxidizing) | NADPH + O2 + H+ + trans-1,2-Dihydronaphthalene-1,2-diol => H2O + NADP + 1,2-Dihydroxy-3,4-epoxy-1,2,3,4-tetrahydronaphthalene
124. rxn15651 | benzo[a]pyrene-7,8-oxide hydrolase | H2O + Benzo[a]pyrene-7,8-oxide <=> Benzo[a]pyrene-cis-7,8-dihydrodiol | EC 3.3.2.9
125. rxn15653 | benzo[a]pyrene-7,8-diol, NADPH:oxygen oxidoreductase (RH-hydroxylating or -epoxidizing) | NADPH + O2 + H+ + Benzo[a]pyrene-cis-7,8-dihydrodiol => H2O + NADP + Benzo[a]pyrene-7,8-dihydrodiol-9,10-oxide | EC 1.14.14.1
126. rxn16262 | R09425 | NADPH + O2 + H+ + 4-(Methylnitrosamino)-1-(3-pyridyl)-1-butanol => H2O + NADP + alpha-[3-[(Hydroxymethyl)nitrosoamino]propyl]-3-pyridinemethanol
127. rxn16269 | R09432 | alpha-[3-[(Hydroxymethyl)nitrosoamino]propyl]-3-pyridinemethanol <=> Formaldehyde + alpha-[3-(Nitrosoamino)propyl]-3-pyridinemethanol
128. rxn16273 | R09436 | alpha-[3-(Nitrosoamino)propyl]-3-pyridinemethanol <=> N2 + 1-(3-Pyridinyl)-1,4-butanediol
129. rxn16277 | R09440 | 1-(3-Pyridinyl)-1,4-butanediol => gamma-Hydroxy-3-pyridinebutanoate
130. rxn16263 | R09426 | UDPglucuronate + 4-(Methylnitrosamino)-1-(3-pyridyl)-1-butanol <=> UDP + H+ + 4-(Methylnitrosamino)-1-(3-pyridyl)-1-butanol glucuronide | EC 2.4.1.17
131. rxn16264 | R09427 | UDPglucuronate + 4-(Methylnitrosamino)-1-(3-pyridyl)-1-butanol <=> UDP + NNAL-N-glucuronide | EC 2.4.1.17
132. rxn16267 | R09430 | 4-(Methylnitrosamino)-1-(3-pyridyl)-1-butanol <=> 4-(Methylnitrosamino)-1-(3-pyridyl-N-oxide)-1-butanol
133. rxn39787 | Trichloroethanol, NADPH:oxygen oxidoreductase (RH-hydroxylating or -epoxidizing) | 2 NADPH + 2 O2 + H+ + Trichloroethanol => 3 H2O + 2 NADP + Trichloroacetate

The KEGG pathway above is Metabolism of xenobiotics by cytochrome P450.